Equation: uridine(746) in 23S rRNA = pseudouridine(746) in 23S rRNA
Left side:
- uridine(746) in 23S rRNA: GENERIC:10109; reactive part UMP residue (CHEBI:65315, position 746)
Right side:
- pseudouridine(746) in 23S rRNA: GENERIC:10110; reactive part psi-uridine residue (CHEBI:65314, position 746)
Reaction SMILES (left to right): *O[C@H]1[C@@H](O)[C@H](N2C=CC(=O)NC2=O)O[C@@H]1COP(*)(=O)[O-]>>*O[C@H]1[C@@H](O)[C@H](C2=CNC(=O)NC2=O)O[C@@H]1COP(*)(=O)[O-]
Status: approved, chemically balanced.
Specific form of: a uridine in rRNA = a pseudouridine in rRNA (RHEA:54568)

Enzymes curated in Swiss-Prot (13 proteins, 13 organisms):
- Escherichia coli (strain K12): rluA (P0AA37; experimental; PMID:7493321)
- Escherichia coli O157:H7: rluA (Q8XA10; by similarity)
- Escherichia coli O6:H1 (strain CFT073 / ATCC 700928 / UPEC): rluA (Q8FL93; by similarity)
- Haemophilus ducreyi (strain 35000HP / ATCC 700724): rluA (P59831; by similarity)
- Haemophilus influenzae (strain ATCC 51907 / DSM 11121 / KW20 / Rd): rluA (P44782; by similarity)
- Pasteurella multocida (strain Pm70): rluA (Q9CK02; by similarity)
- Salmonella typhi: rluA (Q8Z9J5; by similarity)
- Salmonella typhimurium (strain LT2 / SGSC1412 / ATCC 700720): rluA (Q8ZRV9; by similarity)
- Shigella flexneri: rluA (P0AA38; by similarity)
- Vibrio cholerae serotype O1 (strain ATCC 39315 / El Tor Inaba N16961): rluA (Q9KP71; by similarity)
- Vibrio parahaemolyticus serotype O3:K6 (strain RIMD 2210633): rluA (Q87LD3; by similarity)
- Vibrio vulnificus (strain CMCP6): rluA (Q8DCG0; by similarity)
- Yersinia pestis: rluA (Q8ZIK1; by similarity)

Literature: PMID:7493321, PMID:10383384, PMID:17188032

Enzyme classification: EC 5.4.99.29, 23S rRNA pseudouridine(746) synthase
Gene Ontology function: GO:0160142 23S rRNA pseudouridine(746) synthase activity
Cross-references: EcoCyc RXN-11843; MetaCyc RXN-11843
Rhea entry RHEA:42548.
